antibiotic HKI 10311129, antibiotic A2121-1, cervimycin D, cervimycin C and 1 more biosynthetic gene cluster from Streptomyces sp. CS113 (MIBiG BGC0001439)

Organism: Streptomyces sp. CS113 (NCBI taxon 1982761)
Biosynthetic class: PKS; saccharide, hybrid/tailoring (glycosyltransferase cvm8; glycosyltransferase cvm11; glycosyltransferase cvm15; glycosyltransferase cvm16; glycosyltransferase cvm19)
Locus: KZ195574.1, positions 7078663-7118727. Evidence linking the locus to the compound: Gene expression correlated with compound production
Annotation: completeness complete, quality questionable.

Compounds
- antibiotic HKI 10311129: C56H75NO22, 1113.4781 Da; SMILES NC(C(C([C@]12O[C@H]3CC[C@H](O[C@H]4CC[C@H](O)[C@@H](C)O4)[C@@H](C)O3)=O)=C(O)[C@H](O[C@H]5CC[C@H](O[C@H]6CC[C@H](O[C@H]7CC[C@H](O[C@H]8CC[C@H](O)[C@H](C)O8)[C@H](C)O7)[C@H](C)O6)[C@@H](C)O5)C2CC9=CC%10=C(C(C=C(OC)C%10=O)=O)C(O)=C9C1=O)=O; bioactivity: antibacterial
- antibiotic A2121-1: C59H77NO25, 1199.4785 Da; SMILES NC(C(C([C@]12O[C@H]3CC[C@H](O[C@H]4CC[C@H](O)[C@@H](C)O4)[C@@H](C)O3)=O)=C(O)[C@H](O[C@H]5CC[C@H](O[C@H]6CC[C@H](O[C@H]7CC[C@H](O[C@H]8CC[C@H](OC(CC(O)=O)=O)[C@H](C)O8)[C@H](C)O7)[C@H](C)O6)[C@@H](C)O5)C2CC9=CC%10=C(C(C=C(OC)C%10=O)=O)C(O)=C9C1=O)=O; bioactivity: antibacterial
- cervimycin D: C60H79NO25, 1213.4941 Da; SMILES [H][C@]12CC3=CC4=C(C(=O)C=C(OC)C4=O)C(O)=C3C(=O)[C@@]1(O[C@H]1CC[C@H](O[C@H]3CC[C@H](O)[C@@H](C)O3)[C@@H](C)O1)C(=O)C(C(N)=O)=C(O)[C@@H]2O[C@H]1CC[C@H](O[C@H]2CC[C@H](O[C@H]3CC[C@H](O[C@H]4CC[C@H](OC(=O)C(C)C(O)=O)[C@H](C)O4)[C@H](C)O3)[C@H](C)O2)[C@@H](C)O1; bioactivity: antibacterial; database ids npatlas:NPA01341
- cervimycin C: C61H81NO25, 1227.5098 Da; SMILES [H][C@]12CC3=CC4=C(C(=O)C=C(OC)C4=O)C(O)=C3C(=O)[C@@]1(O[C@H]1CC[C@H](O[C@H]3CC[C@H](O)[C@@H](C)O3)[C@@H](C)O1)C(=O)C(C(N)=O)=C(O)[C@@H]2O[C@H]1CC[C@H](O[C@H]2CC[C@H](O[C@H]3CC[C@H](O[C@H]4CC[C@H](OC(=O)C(C)(C)C(O)=O)[C@H](C)O4)[C@H](C)O3)[C@H](C)O2)[C@@H](C)O1; bioactivity: antibacterial; database ids npatlas:NPA018279
- cervimycin A: C62H82O25, 1226.5145 Da; SMILES [H][C@]12CC3=CC4=C(C(=O)C=C(OC)C4=O)C(O)=C3C(=O)[C@@]1(O[C@H]1CC[C@H](O[C@H]3CC[C@H](O)[C@@H](C)O3)[C@@H](C)O1)C(=O)C(C(C)=O)=C(O)[C@@H]2O[C@H]1CC[C@H](O[C@H]2CC[C@H](O[C@H]3CC[C@H](O[C@H]4CC[C@H](OC(=O)C(C)(C)C(O)=O)[C@H](C)O4)[C@H](C)O3)[C@H](C)O2)[C@@H](C)O1; bioactivity: antibacterial; database ids npatlas:NPA09633

Genes, in cluster order
- cvm1 (B9W62_31925, OWA01596.1): beta-ACP synthase. role: scaffold biosynthesis; domain order PKS_KS(Iterative-KS)
- cvm2 (B9W62_31930, OWA01597.1): ketosynthase chain-length factor. role: scaffold biosynthesis; domain order PKS_KS(Iterative-KS)
- cvm3 (B9W62_31935, OWA01598.1): actinorhodin polyketide synthase. role: scaffold biosynthesis; domain order ACP
- cvm4 (B9W62_31940, OWA01599.1): asparagine synthase (glutamine-hydrolyzing). role: tailoring; domains GATase_7, Asn_synthase
- cvm5 (B9W62_31945, OWA01600.1): lipopolysaccharide biosynthesis protein RfbH. role: tailoring; domains DegT_DnrJ_EryC1
- cvm6 (B9W62_31950, OWA01601.1): hypothetical protein. role: scaffold biosynthesis; domains ksIII
- cvm7 (B9W62_31955, OWA01602.1): short-chain dehydrogenase. role: scaffold biosynthesis; domain order PKS_KR
- cvm8 (B9W62_31960, OWA01603.1): hypothetical protein. role: tailoring; domains MGT
- cvm9 (B9W62_31965, OWA01604.1): hypothetical protein. predicted role: biosynthetic, additional; domains Acyl-CoA_dh_N, Acyl-CoA_dh_1
- cvm10 (B9W62_31970, OWA01605.1): hypothetical protein. role: scaffold biosynthesis
- cvm11 (B9W62_31975, OWA01606.1): hypothetical protein. role: tailoring; domains MGT
- cvm12 (B9W62_31980, OWA01607.1): hypothetical protein. role: tailoring; domain order NAD_binding_4
- cvm13 (B9W62_31985, OWA01608.1): dTDP-4-dehydrorhamnose 3,5-epimerase. role: tailoring; domains dTDP_sugar_isom
- cvm14 (B9W62_31990, OWA01609.1): hypothetical protein. role: regulation
- cvm15 (B9W62_31995, OWA01610.1): hypothetical protein. role: tailoring; domains MGT
- cvm16 (B9W62_32000, OWA01611.1): glycosyl transferase. role: tailoring; domains MGT
- B9W62_32005: hypothetical protein
- cvm18 (B9W62_32010, OWA01612.1): hypothetical protein. role: transport
- cvm19 (B9W62_32015, OWA01613.1): hypothetical protein. role: tailoring; domains MGT
- cvm20 (B9W62_32020, OWA01614.1): glucose-1-phosphate thymidylyltransferase. role: tailoring; domains NTP_transf_3
- cvm21 (B9W62_32025, OWA01615.1): hypothetical protein. role: regulation
- cvm22 (B9W62_32030, OWA01684.1): hypothetical protein. role: regulation (shown by other in vivo study)
- cvm23 (B9W62_32035, OWA01685.1): oxidoreductase. role: tailoring
- cvm24 (B9W62_32040, OWA01616.1): NDP-hexose 2,3-dehydratase. role: tailoring
- cvm25 (B9W62_32045, OWA01617.1): dTDP-glucose 4,6-dehydratase. role: tailoring; domain order NAD_binding_4
- cvm26 (B9W62_32050, OWA01618.1): polyketide synthase. role: scaffold biosynthesis; domain order PKS_AT
- cvm27 (B9W62_32055, OWA01619.1): aromatase. role: scaffold biosynthesis; domain order Polyketide_cyc2 - Polyketide_cyc2
- cvm28 (B9W62_32060, OWA01620.1): hydroxylacyl-CoA dehydrogenase. role: scaffold biosynthesis
- cvm29 (B9W62_32065, OWA01621.1): cyclase. role: scaffold biosynthesis
- cvm30 (B9W62_32070, OWA01622.1): oxygenase. role: scaffold biosynthesis; domains DAO
- cvm31 (B9W62_32075, OWA01623.1): acyl--CoA ligase. role: tailoring; domain order AMP-binding
- cvm32 (B9W62_32080, OWA01624.1): oxygenase. role: scaffold biosynthesis
- cvm33 (B9W62_32085, OWA01625.1): methylmalonyl-CoA carboxyltransferase. predicted role: biosynthetic, additional

References: PMID 15326518, PMID 15940739, PMID 21077936, PMID 22179067, PMID 27867014